PLA2G12A (Homo sapiens): relations recorded in Comparative Toxicogenomics Database
This database curates links between chemicals and genes. Its gene-to-gene pairs are inferred by rule, often only because both genes are linked to the same chemical, so the cited papers may not show a direct effect.

PLA2G12A has its expression controlled by NOG [PMID 27188386].
PLA2G12A is affected by 17beta-estradiol [PMID 19167446]; N(alpha)-methyl-L-tryptophan [PMID 31054353]; Selenium [PMID 19244175]; Vitamin E [PMID 19244175]; all-trans-retinoic acid [PMID 21934132]; bisphenol A [PMID 31601247]; carbamazepine [PMID 24752500]; cobalt dichloride [PMID 19376846]; copper(II) sulfate [PMID 19549813]; cyclosporin A [PMID 20106945]; diclofenac [PMID 24752500]; dorsomorphin [PMID 27188386]; entinostat [PMID 26272509, 27188386]; fulvestrant [PMID 31601247]; lead(0) [PMID 28903495]; methotrexate [PMID 24449571]; methylmercury chloride [PMID 23179753]; paracetamol [PMID 17202762, 21420995]; sunitinib [PMID 31533062]; trichostatin A [PMID 24935251]; valproic acid [PMID 23179753, 24383497, 24935251, 25192806, 25979313, 26272509 and 3 more].